prrc1 (ZFIN:ZDB-GENE-041024-9)
Organism: Danio rerio
Type: Gene Ontology causal activity model

Annotated activities:
- prrc1 acts causally upstream of or within epithelial structure maintenance [mutant phenotype: PMID 18342848]
- prrc1 acts causally upstream of or within somite specification [mutant phenotype: PMID 18342848]
- prrc1 acts causally upstream of or within activation of protein kinase A activity [direct assay: PMID 20018846]
- prrc1 has protein kinase A regulatory subunit binding [direct assay: PMID 20018846]
Other statements:
- prrc1 (located in Golgi apparatus) [direct assay: PMID 20018846]
- prrc1 (located in cytoplasm) [direct assay: PMID 20018846]